Automatic matches of the figure's words to Homo sapiens gene names (unchecked): TFAM, CS, NRF1

Caption: Schematic representations of energy metabolites and enzymes involved in glycolysis, TCA cycle, ETC and AMPK pathway in ileum of layer pullets. The arrows (↑, increase; ↓, decrease) in green color represent the significant changes in ileum of birds fed regular energy diets compared with low energy diets (RE vs. LE). The arrows (↑, increase; ↓, decrease) in red color represent the significant changes in ileum of birds fed low starch:fat ratio diets compared with high starch:fat ratio diets (LS vs. HS). “&” represents a significant interaction between energy level and starch:fat ratio (P < 0.05). “pro” represents significant changes in protein abundance. LE = low energy diet (0.55 MJ/kg lower than that of regular energy diet), RE = regular energy diet (11.85 and 11.68 MJ/kg for birds from 6–10 weeks of age and 11-14 weeks of age, respectively), LS = low starch:fat ratio diet (10:1), HS = high starch:fat ratio diet (20:1). α-KGDH = α-ketoglutarate dehydrogenase complex; IDH = isocitrate dehydrogenase (NAD (+)) catalytic; CS = citrate synthase; AMPK = adenosine monophosphate-activated protein kinase; PGC1α = peroxisome proliferator activated-receptor gamma coactivator 1α; NRF = nuclear respiratory factor; TFAM = transcription factor A, mitochondrial; ATP5A = adenosine 5′-triphosphate synthase α subunit; OAA = oxaloacetate; TCA = tricarboxylic acid; α-KG = α-ketoglutarate; ADP = adenosine diphosphate; AMP = adenosine monophosphate; ATP = adenosine triphosphate; G-6-P = glucose-6-phosphate; F-6-P = frucose-6-phosphate; F-1,6-P = fructose-1,6-bisphosphate; 3-PG = 3-phosphoglycerate; PEP = phosphoenolpyruvate; DHAP = dihydroxyacetone phosphate; ETC = electron transport chain; Ala = alanine; Thr = threonine; Ser = serine; Leu = leucine; Lys = lysine; Asp = aspartate; Asn = asparagine; Glu = glutamine; Gln = glutamine; Arg = arginine
Paper: Interaction between energy level and starch:fat ratio on intestinal energy metabolism of layer pullets. Qiuyu Jiang, et al. Anim Nutr. 2025 Mar;20(NA). PMC11833784, F5
Pathway figure: Schematic representations of energy metabolites and enzymes involved in glycolysis, TCA cycle, ETC and AMPK pathway in ileum of layer pullets
